Swainston2016 - Reconstruction of human metabolic network (Recon 2.2) (BioModels MODEL1603150001): ROS detoxification
Organism: Homo sapiens
7 reactions and 4 genes.

reaction | equation | compartment | EC | gene rule | PMID
CATm: catalase | 2 hydrogen peroxide -> dioxygen + 2 H2O | mitochondrion | 1.11.1.6 | CAT | 1657986, 3755525
SPODM: superoxide dismutase | 2 H+ + 2 superoxide -> dioxygen + hydrogen peroxide | cytoplasm | 1.15.1.1 | SOD1 | 1332049, 3889846
SPODMe: superoxide dismutase, extracellular | 2 H+ + 2 superoxide -> hydrogen peroxide + dioxygen | extracellular space | 1.15.1.1 | SOD3 | 12126755, 3476950, 9228011
SPODMm: superoxide dismutase | 2 H+ + 2 superoxide -> dioxygen + hydrogen peroxide | mitochondrion | 1.15.1.1 | SOD2 | 12649272, 9376114
SPODMn: superoxide dismutase, nuclear | 2 H+ + 2 superoxide -> hydrogen peroxide + dioxygen | nucleus | 1.15.1.1 | SOD1 | 1332049, 3889846
SPODMx: superoxide dismutase, peroxisome | 2 H+ + 2 superoxide -> dioxygen + hydrogen peroxide | peroxisome | 1.15.1.1 | SOD1 | 1332049, 3889846
r0010: hydrogen-peroxide:hydrogen-peroxide oxidoreductase EC:1.11.1.6 | 2 hydrogen peroxide -> 2 H2O + dioxygen | cytoplasm | 1.11.1.6 | CAT | 12054464, 1657986